Organism: Caenorhabditis elegans

Receptors in cell-cell communication lists:
- daf-2 (Insulin-like receptor): listed by Armingol 2022; Insulin signaling; secreted; ILP to IGFR; literature supported

Ligand: ins-28